Possible Homo sapiens genes, matched automatically to the figure's text: IL36A, MYD88, FOS, JUN, CD14, TLR4, TIRAP, IRAK4, IRAK2, IRAK1, NEB, STAT3, ATG13, MTOR, ATG12, ATG5, ATG3
Possible Mus musculus genes, matched automatically to the figure's text: Il36a, Myd88, Fos, Jun, Cd14, Tirap, Irak4, Irak2, Irak1, Neb, Stat3, Traf3, Atg13, Sta, Mtor, Angle1, Atg12, Atg5, Atg3, Lch

Caption: Signaling pathways triggered by IL-36α, LPS, and autophagy inducers. (A) The IL-36α signaling pathway. IL-36α/β/γ bind to the IL-36R (IL-1Rrp2) and use the IL-1 receptor accessory protein (IL-1RAcP) as a co-receptor. Following ligand binding, the TIR domain—located in the intracellular portion of the IL-36R:IL-1RAcP heterodimer—recruits MyD88 adaptor protein, which in turn interacts with IRAKs and TRAF-6. The MyD88/IRAK/TRAF6 platform activates AP-1, CREB and NF-κB transcription factors via IKK, ERKs, JNKs, and p38. (B) The LPS/TLR4 signaling pathway. LBP and CD14 bind and transfer LPS monomers to the TLR4/MD-2 heterodimer. The dimerized TIR domain in the cytoplasmic portion of TLR4 consecutively recruits TIRAP, MyD88, and IRAK proteins, thus leading to the assembly of a supramolecular complex termed the myddosome. The LPS-TLR4/MD2 complexes can also be internalized into endosomes. The TIR domain of endosomal TLR4 binds TRAM, which attracts TRIF resulting in the formation of another complex called the triffosome. Myddosomes and triffosomes recruit TRAF6 or TRAF3 and activate AP-1, NF-κB, CREB, and IRF-3 via MAPKs, IKK, and PI3K. (C) The autophagy-related signaling pathway. The major element in the regulation of autophagy is the mTORC1. Besides mTOR, mTORC1 is comprised of the Raptor and mLST8 molecules. The non-core components associated with mTORC1 include PRAS40 and DEPTOR. Autophagy inducers inhibit mTORC1, and thereby activate the autophagic cascade. Inhibition of mTORC1 results in the consecutive activation of the ULK1 and PI3KC3 complexes. The PI3KC3 complex contains Beclin-1 protein. The activated PI3KC3 induces local production of PI3P at the endoplasmic reticulum membrane and thereby promotes the generation of an omegasome from which the isolation membrane is generated. PI3P recruits two ubiquitin-like conjugation systems, the ATG12–ATG5-ATG16L1 and ATG7/ATG3 complexes, to the omegasome. ATG3 forms a covalent bond between the membrane-resident phosphatidylethanolamine and the microtubule-associated protein 1 light chain 3B-I (LC3B-I) protein. The ATG12–ATG5-ATG16L1 complex enhances the ATG3-mediated conjugation of LC3B-I. The lipidated LC3B protein is termed LC3B-II. LC3B-II is essential for the elongation and closure of the phagophore membrane, trafficking of the autophagosomes, and their fusion with lysosomes. AP-1, activator protein 1; CREB, cAMP response element-binding protein; DEPTOR, DEP-domain containing mTOR-interacting protein; ERKs, extracellular signal-regulated kinases; IKK, IκB kinase; IRAKs, IL-1 receptor-associated kinases; IRF-3, interferon regulatory factor 3; JNKs, c-Jun N-terminal kinases; LBP, LPS-binding protein; MD-2, myeloid differentiation factor 2; mLST8, mLST8; mammalian lethal with sec-13 protein 8; mTOR, mechanistic target of rapamycin; mTORC1, mTOR complex 1; MyD88, myeloid differentiation primary response 88; NF-κB, nuclear factor-κB; PE, phosphatidylethanolamine; PI3K, class I phosphatidylinositol 3-kinase; PI3KC3, class III phosphatidylinositol 3-kinase; PI3P, phosphatidylinositol-3-phosphate; PRAS40, proline-rich Akt substrate of 40 kDa; Raptor, regulatory-associated protein of mTOR; TIR, Toll/IL-1 receptor domain; TLR4, Toll-like receptor 4; TRAF-6, tumor necrosis factor receptor-associated kinase 6; TRAM, TRIF-related adaptor molecule; TRIF; TIR domain-containing adaptor-inducing interferon-β; ULK1, Unc-51-like kinase 1; WIPI, WD repeat domain phosphoinositide-interacting proteins.
Paper: IL-36α and Lipopolysaccharide Cooperatively Induce Autophagy by Triggering Pro-Autophagic Biased Signaling. Zaid I. I. Al-Luhaibi, et al. Biomedicines. 2021 Nov;9(11):1541. PMC8615041, F1
Pathway figure: IL-36A and Lipopolysaccharide Cooperatively Induce Autophagy by Triggering Pro-Autophagic Biased Signaling
